Reaction catalysed:
- propane-1,2-diol + NADP(+) = (S)-lactaldehyde + NADPH + H(+)
Rhea reactions: propane-1,2-diol + NADP(+) = (S)-lactaldehyde + NADPH + H(+) (RHEA:15885)

This is EC 1.1.1.55, lactaldehyde reductase (NADPH).
Class: Oxidoreductases (EC 1.-.-.-) > Acting on the CH-OH group of donors (EC 1.1.-.-) > With NAD(+) or NADP(+) as acceptor (EC 1.1.1.-)
Comments:
- May be identical with EC 1.1.1.2.
